An enzyme class
Reactions measured:
- H2O + 1,3-beta-D-Glucan <-> D-Glucose + 1,3-beta-D-Glucan
- H2O + Laminarin <-> Unknown

EC 3.2.1.39, glucan endo-1,3-beta-D-glucosidase (SABIO-RK enzyme)
Other names: 3-beta-D-glucan glucanohydrolase; endo-1,3-beta-glucanase; laminarinase; laminaranase; oligo-1,3-glucosidase; endo-1,3-beta-glucanase; callase; beta-1,3-glucanase; kitalase; 1,3-beta-D-glucan 3-glucanohydrolase; endo-(1,3)-beta-D-glucanase; (1->3)-beta-glucan 3-glucanohydrolase; endo-1,3-beta-D-glucanase; endo-1,3-beta-glucosidase; 1,3-beta-D-glucan glucanohydrolase
Class: Hydrolases > Glycosidases > Hydrolysing O-glycosyl compounds